RHEA:13993: (S)-3-amino-2-methylpropionate transaminase

Enzyme classification: EC 2.6.1.22, (S)-3-amino-2-methylpropionate transaminase
Equation: (S)-3-amino-2-methylpropanoate + 2-oxoglutarate = 2-methyl-3-oxopropanoate + L-glutamate
Left side:
- (S)-3-amino-2-methylpropanoate [(S)-3-aminoisobutyric acid zwitterion]: CHEBI:58655; formula C4H9NO2, charge 0; SMILES C[C@@H](C[NH3+])C(=O)[O-]
- 2-oxoglutarate [2-oxoglutarate(2−)]: CHEBI:16810; formula C5H4O5, charge -2; SMILES O=C([O-])CCC(=O)C(=O)[O-]
Right side:
- 2-methyl-3-oxopropanoate: CHEBI:57700; formula C4H5O3, charge -1; SMILES CC(C=O)C(=O)[O-]
- L-glutamate [L-glutamate(1−)]: CHEBI:29985; formula C5H8NO4, charge -1; SMILES [NH3+][C@@H](CCC(=O)[O-])C(=O)[O-]
Reaction SMILES (left to right): C[C@@H](C[NH3+])C(=O)[O-].O=C([O-])CCC(=O)C(=O)[O-]>>CC(C=O)C(=O)[O-].[NH3+][C@@H](CCC(=O)[O-])C(=O)[O-]
Status: approved, chemically balanced.
Gene Ontology function: GO:0047298 (S)-3-amino-2-methylpropionate:2-oxoglutarate transaminase activity
Cross-references: MetaCyc 2.6.1.22-RXN; KEGG R04188

Enzymes curated in Swiss-Prot (11 proteins, 11 organisms):
- Rattus norvegicus (Rat): Abat, 4-aminobutyrate aminotransferase, mitochondrial (P50554; physiological direction left-to-right; experimental; PMID:10989446)
- Bacillus subtilis (strain 168): gabT, Probable 4-aminobutyrate aminotransferase (P94427)
- Bos taurus (Bovine): ABAT, 4-aminobutyrate aminotransferase, mitochondrial (Q9BGI0; physiological direction left-to-right; by similarity)
- Caenorhabditis elegans: gta-1, Probable 4-aminobutyrate aminotransferase, mitochondrial (Q21217)
- Homo sapiens (Human): ABAT, 4-aminobutyrate aminotransferase, mitochondrial (P80404; physiological direction left-to-right; by similarity)
- Mus musculus (Mouse): Abat, 4-aminobutyrate aminotransferase, mitochondrial (P61922; physiological direction left-to-right; by similarity)
- Mycobacterium bovis (strain ATCC BAA-935 / AF2122/97): gabT, 4-aminobutyrate aminotransferase (P63505)
- Mycobacterium leprae (strain TN): gabT, 4-aminobutyrate aminotransferase (P40829)
- Mycobacterium tuberculosis (strain ATCC 25618 / H37Rv): gabT, 4-aminobutyrate aminotransferase (P9WQ79)
- Mycobacterium tuberculosis (strain CDC 1551 / Oshkosh): gabT, 4-aminobutyrate aminotransferase (P9WQ78)
- Sus scrofa (Pig): ABAT, 4-aminobutyrate aminotransferase, mitochondrial (P80147; physiological direction left-to-right; by similarity)

Literature: PMID:10989446, PMID:5641913
